Ortholog: signal peptidase I
KEGG ortholog K13280
Symbol: SEC11, sipW
EC: 3.4.21.89

## Pathways
* Protein export (map03060)

## Functional classification
* KEGG Orthology (KO) > Brite Hierarchies > Protein families: metabolism > Peptidases and inhibitors
* Enzymes > 3. Hydrolases > 3.4  Acting on peptide bonds (peptidases) > 3.4.21  Serine endopeptidases > 3.4.21.89  signal peptidase I
* Peptidases and inhibitors > Serine peptidases > Family S26: signal peptidase I family

## Genes in model organisms
* Homo sapiens (human): SEC11A, SEC11C
* Mus musculus (house mouse): Sec11a, Sec11c
* Drosophila melanogaster (fruit fly): twr
* Caenorhabditis elegans (nematode): sec-11
* Saccharomyces cerevisiae (budding yeast): SEC11
* Arabidopsis thaliana (thale cress): AT1G52600, AT3G15710
* Bacillus subtilis subsp. subtilis 168: sipW
* Rattus norvegicus (rat): Sec11c, Sec11a
* Danio rerio (zebrafish): sec11a
* Schizosaccharomyces pombe (fission yeast): sec11
* Oryza sativa japonica (Japanese rice): 107280467, 4331226, 4338334, 4340738

## Cross-references
* COG: COG0681

## References
* Tjalsma H et al. Functional analysis of the secretory precursor processing machinery of Bacillus subtilis: identification of a eubacterial homolog of archaeal and eukaryotic signal peptidases. Genes Dev 12:2318-31 (1998) PMID:9694797
* Bron S et al. Protein secretion and possible roles for multiple signal peptidases for precursor processing in bacilli. J Biotechnol 64:3-13 (1998) PMID:9823656
